Organism: Homo sapiens

Subunits:
Integrin alpha-V (ITGAV, UniProt P06756). The alpha-V (ITGAV) integrins are receptors for vitronectin, cytotactin, fibronectin, fibrinogen, laminin, matrix metalloproteinase-2, osteopontin, osteomodulin, prothrombin, thrombospondin and vWF. They recognize the sequence R-G-D in a wide array of ligands. In case of HIV-1 infection, the interaction with extracellular viral Tat protein seems to enhance angiogenesis in Kaposi's sarcoma lesions.
Integrin beta-3 (ITGB3, UniProt P05106)
Thrombospondin-1 (THBS1, UniProt P07996). Adhesive glycoprotein that mediates cell-to-cell and cell-to-matrix interactions. Binds heparin. May play a role in dentinogenesis and/or maintenance of dentin and dental pulp (By similarity). Ligand for CD36 mediating antiangiogenic properties. Plays a role in ER stress response, via its interaction with the activating transcription factor 6 alpha (ATF6) which produces adaptive ER stress response factors (By similarity).

Enzyme or complex: ITGAV-ITGB3-THBS1 complex